Signalling family: Ach signalling
Organism: Homo sapiens
Source: CellChatDB v2

Ligand -> receptor pairs (+ joins subunits):
- SLC10A4+SLC10A4+CHAT -> CHRNA1+CHRNB1+CHRND+CHRNE (non-protein signaling; PMID 33674322, 25176177)
- SLC10A4+SLC10A4+CHAT -> CHRNA1+CHRNB1+CHRND+CHRNG (non-protein signaling; PMID 33674322, 25176177)
- SLC10A4+SLC10A4+CHAT -> CHRNA3+CHRNB4 (non-protein signaling; PMID 33674322, 25176177)
- SLC10A4+SLC10A4+CHAT -> CHRNA4+CHRNB2 (non-protein signaling; PMID 33674322, 25176177)
- SLC10A4+SLC10A4+CHAT -> CHRNA7 (non-protein signaling; PMID 33674322, 25176177)
- SLC18A3+CHAT -> CHRNA1+CHRNB1+CHRND+CHRNE (non-protein signaling; PMID 33674322)
- SLC18A3+CHAT -> CHRNA1+CHRNB1+CHRND+CHRNG (non-protein signaling; PMID 33674322)
- SLC18A3+CHAT -> CHRNA3+CHRNB4 (non-protein signaling; PMID 33674322)
- SLC18A3+CHAT -> CHRNA4+CHRNB2 (non-protein signaling; PMID 33674322)
- SLC18A3+CHAT -> CHRNA7 (non-protein signaling; PMID 33674322)
- SLC5A7+CHAT -> CHRNA1+CHRNB1+CHRND+CHRNE (non-protein signaling; PMID 33674322)
- SLC5A7+CHAT -> CHRNA1+CHRNB1+CHRND+CHRNG (non-protein signaling; PMID 33674322)
- SLC5A7+CHAT -> CHRNA4+CHRNB2 (non-protein signaling; PMID 33674322)
- SLC5A7+CHAT -> CHRNA7 (non-protein signaling; PMID 33674322)
- SLC10A4+SLC10A4+CHAT -> CHRM1 (non-protein signaling; PMID 33674322, 25176177)
- SLC18A3+CHAT -> CHRM1 (non-protein signaling; PMID 33674322, 25176177)
- SLC5A7+CHAT -> CHRM1 (non-protein signaling; PMID 33674322, 25176177)
- SLC10A4+SLC10A4+CHAT -> CHRM2 (non-protein signaling; PMID 33674322, 25176177)
- SLC18A3+CHAT -> CHRM2 (non-protein signaling; PMID 33674322, 25176177)
- SLC5A7+CHAT -> CHRM2 (non-protein signaling; PMID 33674322, 25176177)
- SLC10A4+SLC10A4+CHAT -> CHRM3 (non-protein signaling; PMID 33674322, 25176177)
- SLC18A3+CHAT -> CHRM3 (non-protein signaling; PMID 33674322, 25176177)
- SLC5A7+CHAT -> CHRM3 (non-protein signaling; PMID 33674322, 25176177)
- SLC10A4+SLC10A4+CHAT -> CHRM4 (non-protein signaling; PMID 33674322, 25176177)
- SLC18A3+CHAT -> CHRM4 (non-protein signaling; PMID 33674322, 25176177)
- SLC5A7+CHAT -> CHRM4 (non-protein signaling; PMID 33674322, 25176177)
- SLC10A4+SLC10A4+CHAT -> CHRM5 (non-protein signaling; PMID 33674322, 25176177)
- SLC18A3+CHAT -> CHRM5 (non-protein signaling; PMID 33674322, 25176177)
- SLC5A7+CHAT -> CHRM5 (non-protein signaling; PMID 33674322, 25176177)

Ligand-side genes: CHAT (Choline O-acetyltransferase); SLC10A4 (Putative sodium/bile acid cotransporter 4); SLC18A3 (Vesicular acetylcholine transporter); SLC5A7 (High affinity choline transporter 1)
Receptor genes: CHRM1 (Muscarinic acetylcholine receptor M1); CHRM2 (Muscarinic acetylcholine receptor M2); CHRM3 (Muscarinic acetylcholine receptor M3); CHRM4 (Muscarinic acetylcholine receptor M4); CHRM5 (Muscarinic acetylcholine receptor M5); CHRNA1 (Acetylcholine receptor subunit alpha); CHRNA3 (Neuronal acetylcholine receptor subunit alpha-3); CHRNA4 (Neuronal acetylcholine receptor subunit alpha-4); CHRNA7 (Neuronal acetylcholine receptor subunit alpha-7); CHRNB1 (Acetylcholine receptor subunit beta); CHRNB2 (Neuronal acetylcholine receptor subunit beta-2); CHRNB4 (Neuronal acetylcholine receptor subunit beta-4); CHRND (Acetylcholine receptor subunit delta); CHRNE (Acetylcholine receptor subunit epsilon); CHRNG (Acetylcholine receptor subunit gamma)